MIR548H3 (Homo sapiens): relations recorded in Comparative Toxicogenomics Database

MIR548H3 is affected by 4,4'-sulfonyldiphenol [PMID 31601247]; Aflatoxin B2 alpha [PMID 30157460]; benzo[a]pyrene [PMID 27901495, 30157460]; benzo[e]pyrene [PMID 30157460]; bisphenol A [PMID 31601247]; bisphenol F [PMID 31601247]; fulvestrant [PMID 31601247]; methapyrilene [PMID 30157460]; sodium arsenite [PMID 25879800].